glutathione biosynthesis

Organisms with evidence: Arabidopsis thaliana col Inferred from experiment [Xiang01], Brassica juncea Inferred from experiment [Zhu99], Escherichia coli K-12 substr. MG1655, Populus tremula x Populus alba Inferred by curator [Arisi97]
Source: MetaCyc

Steps:
1. L-glutamate + L-cysteine + ATP => γ-L-glutamyl-L-cysteine + ADP + phosphate + H+ (EC 6.3.2.2; GLUTCYSLIG-RXN)
   enzyme: glutamate--L-cysteine ligase [Synechocystis sp. PCC 6803], encoded by gshA (P74515); inhibited by buthionine sulfoximine
   enzyme: glutamate--cysteine ligase [Homo sapiens], encoded by GCLC (P48506) + GCLM (P48507); inhibited by buthionine sulfoximine, glutathione, cystamine; located in cytoplasm, cytosol
   enzyme: gamma-glutamylcysteine synthetase [Lotus japonicus], encoded by ECS (Q6XXZ2)
   enzyme: glutamate--cysteine ligase [Rattus norvegicus], encoded by Gclc (P19468) + Gclm (P48508); inhibited by glutathione
   enzyme: glutamate—cysteine ligase [Mycobacterium smegmatis], encoded by egtA (MSMEG_6250); inhibited by buthionine sulfoximine
   enzyme: glutamate—cysteine ligase [Escherichia coli], encoded by gshA (b2688); cofactors: Mg2+; inhibited by glutathione, buthionine sulfoximine (irreversible); located in cytosol
   enzyme: glutamate-cysteine ligase [Arabidopsis thaliana], encoded by GSH1 (At4g23100); activated by cystamine; inhibited by buthionine sulfoximine, glutathione (noncompetitive); located in chloroplast, chloroplast stroma
2. glycine + γ-L-glutamyl-L-cysteine + ATP => glutathione + ADP + phosphate + H+ (EC 6.3.2.3; GLUTATHIONE-SYN-RXN)
   enzyme: glutathione synthetase [Schizosaccharomyces pombe], encoded by gsa1 (SPAC3F10.04); activated by K+ (allosteric), Mg2+ (allosteric)
   enzyme: glutathione synthetase [Escherichia coli], encoded by gshB (b2947); cofactors: Mg2+; inhibited by adenosine tetraphosphopyridoxal, glutathione disulfide, 5,5'-dithio-bis-2-nitrobenzoate, p-chloromercuribenzoate, methotrexate; located in cytosol
   enzyme: glutathione synthetase [Synechocystis sp. PCC 6803], encoded by gshB (slr1238)
   enzyme: glutathione synthetase, gene not recorded (protein GSH2 subunit); inhibited by phosphate (noncompetitive), glutathione (noncompetitive), ADP (noncompetitive)
   enzyme: glutathione synthetase [Homo sapiens], encoded by GSS (P48637); located in extracellular space, cytosol
   enzyme: glutathione synthetase [Arabidopsis thaliana], encoded by GSH2

Genes (12): gshA, GCLC, GCLM, ECS, Gclc, Gclm, egtA, GSH1, gsa1, gshB, GSS, GSH2

Identifier: GLUTATHIONESYN-PWY
Pathway class: Enzyme Cofactor Biosynthesis; Reductant Biosynthesis
Part of: gamma-glutamyl cycle
Expected taxonomic range: Bacteria; Eukaryota
References: PMID 9431683, 16594069, 8145281, 15302873, 15180996, 16668420, 15012285, 16665956, 6137189, 6151157, 12481075, 1112810, 8612643, 8914526, 9755286, 11402187, 10594104

Summary:
General Background

Thiols are compounds that play a major role in the detoxification of stress-inducing factors. In mammals, the major thiol is the tripeptide glutathione (γ-Glu-Cys-Gly, known as GSH). Toxins are conjugated to GSH in the liver by a dedicated enzyme, resulting in a cysteine-toxin conjugate. The conjugate is acetylated in the kidney to form mercapturate, and is then excreted [PMID 8145281] (see glutathione-mediated detoxification I). In addition to oxidative stress management, low molecular weight thiols have been found to be involved in critical cellular processes including DNA synthesis and formaldehyde reduction [Patel98].

Pathogenic bacteria live in a particularly hostile environment, in which the host deliberately generates toxins, including reactive oxygen species, to destroy the invading organism. Thus thiols are particularly important for the survival of these organisms. While GSH is the major thiol in eukaryotic organisms, Gram negative bacteria and the majority of Gram positive bacteria, it is not universal. In some organisms other thiols have taken its role, including coenzyme M, trypanothione, ergothioneine, mycothiol and the ovothiols.

About This Pathway

The synthesis of GSH from its three amino acid precursors L-glutamate, L-cysteine and glycine takes place in the cytosol. GSH is synthesized in all mammalian cells, many plants, and most Gram negative bacteria. In mammals, the liver is a major site of biosynthesis. GSH is synthesized in a two-step reaction, catalyzed by γ-glutamate-cysteine ligase and by glutathione synthetase, requiring a total of two moles of ATP per mole of GSH. The first step is controlled by negative feedback from its end product, GSH. However, feedback inhibition can be partially prevented by an excess of glutamate that blocks the regulatory site on the enzyme [PMID 6151157, 6137189]. When GSH is consumed and feedback inhibition is lost, the availability of cysteine as a precursor can become the limiting factor [PMID 9755286].

In plants

Glutathione is an antioxidant that counteracts reactive oxygen species thus reducing oxidative stress [Noctor98]. It is recognized as a major player in detoxifying xenobiotics [PMID 16665956] by forming less reactive or storage conjugates catalyzed by GHS S-transferases [PMID 15012285]. Glutathione has also been reported to detoxify air pollutants such as ozone and sulfur dioxide [PMID 16668420].

GHS is discussed as important storage form of reduced sulfur regulating inter-organ sulfur allocation and its biosynthesis seems to be coupled with the sulfate assimilation pathway (see sulfate reduction II (assimilatory)) [PMID 12481075]. As a precursor for phytochelatin, the principal metal-binding agent in plants, glutathione is considered a vital component for the detoxification of heavy metals [Grill] [PMID 16594069] [PMID 11402187].

The biosynthesis of glutathione is universally catalyzed in all organisms by two enzymes, glutamate-cysteine ligase [May94] [PMID 15180996] regarded as the rate-limiting step of the pathway [PMID 1112810] and glutathione synthetase [PMID 8612643] [PMID 8914526] [PMID 15302873].

The regulation of the plant enzymes is unlike those reported from other eucaryotes. For the glutamate-cysteine ligase a conformational change has been observed as means to modify enzyme activities in response to redox conditions. That differs from mammalian enzymes that regulate activity through a regulatory subunit of the enzyme [PMID 15180996].
